Regulon: FabR regulon
Species: Aeromonas salmonicida subsp. salmonicida A449
Database: RegPrecise 3
Biological process: Fatty acid biosynthesis
Effector: Unsaturated acyl-ACP; Unsaturated acyl-CoA
Regulator family: TetR
Regulator locus tag: ASA_3965
Regulog: FabR - Psychromonadaceae/Aeromonadales
Regulator type: Transcription factor
Regulation mode: repressor
Size: 7 genes in 7 operons
Method: comparative genomics reconstruction; positions are relative to the first gene's start codon

Regulated operons:
- fadL. Sites: AGCGTACAGCTGTAGCAA at -192 (score 4.2); AGCAAACACCTGTTCACA at -179 (score 4.5). Genes: fadL (ASA_2157): Long-chain fatty acid transport protein.
- hyIII. Site: AGCTAACACTTGTACTCT at -64 (score 5.5). Genes: hyIII (ASA_0824): COG1272: Predicted membrane protein hemolysin III homolog.
- OLE1. Site: GGCGCACAGCTGTTCGCT at -35 (score 5.4). Genes: OLE1 (ASA_3966): Fatty acid desaturase (EC 1.14.19.1).
- fabA. Site: AGCGCACAAGTGTACGCT at -57 (score 5.9). Genes: fabA (ASA_2000): 3-hydroxydecanoyl-[acyl-carrier-protein] dehydratase (EC 4.2.1.60).
- lcfH. Sites: AGCGAACACTTGTAAGCT at -97 (score 6.1); GGCGTACAACTGTTACTT at -33 (score 4.5). Genes: lcfH (ASA_0719): putative long-chain-fatty-acid--CoA ligase.
- fabR. Site: AGCGAACAGCTGTGCGCC at -132 (score 5.4). Genes: fabR (ASA_3965): Unsaturated fatty acid biosythesis repressor FabR, TetR family.
- plsC. Site: GGCGAACGCTTGTTCGCT at -65 (score 5.1). Genes: plsC (ASA_0546): 1-acyl-sn-glycerol-3-phosphate acyltransferase (EC 2.3.1.51).
